# Alendronic acid (INN)
KEGG drug D07119

Properties:
- Formula: C4H13NO7P2
- Exact mass: 249.0167
- Mol weight: 249.10

Efficacy:
- Antiresorptive, Farnesylpyrophosphate synthetase inhibitor

Targets:
- FDPS

Pathways of the targets:
- Terpenoid backbone biosynthesis (hsa00900)

Class:
- Musculo-skeletal system agent
- DG03232  Osteoporosis agent
- DG01600  Bisphosphonate

Classification:
- Anatomical Therapeutic Chemical (ATC) classification > M MUSCULO-SKELETAL SYSTEM > M05 DRUGS FOR TREATMENT OF BONE DISEASES > M05B DRUGS AFFECTING BONE STRUCTURE AND MINERALIZATION > M05BA Bisphosphonates > M05BA04 Alendronic acid
- Drug groups > Musculo-skeletal system agent > DG03232  Osteoporosis agent > DG01600  Bisphosphonate > DG00783  Alendronic acid
- Target-based classification of drugs > Enzymes > Transferases (EC2) > Alkyl/Aryl transferases > FDPS

Comment:
- Bishposphonate
- Same as: C07752
- ATC code: M05BA04
- Chemical structure group: DG00783
- Product (DG00783): D00939<JP/US>
- Product (mixture): D10841<US>

Cross-references:
- CAS: 66376-36-1
- PubChem: 51091458
- PDB-CCD: 212[PDBj] AHD[PDBj]
- LigandBox: D07119
- NIKKAJI: J363.022F
